Elevated RBP4 in Subclinical Ketosis Cows Inhibits Follicular Granulosa Cell Proliferation and Steroid Hormone Synthesis
Elevated RBP4 in Subclinical Ketosis Cows Inhibits Follicular Granulosa Cell Proliferation and Steroid Hormone Synthesis. Chang Zhao, et al. Animals (Basel). 2024 Nov;14(21). PMC11545013, F10

Mechanism diagram of RBP4-activated STRA6 inhibition of GCs’ activity and function through the PI3K/AKT signaling pathway

Candidate Homo sapiens genes, from OCR of the figure and alias matching: RBP4, STRA6, CCNE2, CDK1, CCNA1, CCND1, BAX, STAR, CYP17A1, CYP27B1
